Reaction: 2-carboxy-D-arabinitol (MNXM735143) + phosphate (MNXM9) = 2-carboxy-D-arabinitol 1-phosphate (MNXM735962) + H2O (WATER)
Mass and charge balanced.
Compounds:
- 2-carboxy-D-arabinitol (MNXM735143; metacycM:2-CARBOXY-D-ARABINITOL), C6H11O7, charge -1, SMILES O=C([O-])[C@](O)(CO)[C@H](O)[C@H](O)CO
- phosphate (MNXM9; chebi:43474), HO4P, charge -2, SMILES [H]OP(=O)([O-])[O-]
- 2-carboxy-D-arabinitol 1-phosphate (MNXM735962; metacycM:2-CARBOXY-D-ARABINITOL-1-PHOSPHATASE), C6H10O10P, charge -3, SMILES O=C([O-])[C@](O)(COP(=O)([O-])[O-])[C@H](O)[C@H](O)CO
- H2O (WATER; mnx:WATER), H2O, charge 0, SMILES [H]O[H]

The same reaction in each source database:
- MetaCyc: H2O + 2-carboxy-D-arabinitol 1-phosphate => phosphate + 2-carboxy-D-arabinitol

Names: 2-carboxy-D-arabinitol-1-phosphatase
EC numbers: 3.1.3.63 (2-carboxy-D-arabinitol-1-phosphatase)
Source identifiers: MetaCyc 2-CARBOXY-D-ARABINITOL-1-PHOSPHATASE-RXN
MetaNetX MNXR148575
